phenazine-1-carboxylate N-methyltransferase
Rhea reaction RHEA:49112

Enzyme classification: EC 2.1.1.327, phenazine-1-carboxylate N-methyltransferase
Equation: phenazine-1-carboxylate + S-adenosyl-L-methionine = 5-methyl-phenazine-1-carboxylate + S-adenosyl-L-homocysteine
Left side:
- phenazine-1-carboxylate: CHEBI:62248; formula C13H7N2O2, charge -1; SMILES O=C([O-])c1cccc2nc3ccccc3nc12
- S-adenosyl-L-methionine [S-adenosyl-L-methionine zwitterion]: CHEBI:59789; formula C15H23N6O5S, charge 1; SMILES C[S+](CC[C@H]([NH3+])C(=O)[O-])C[C@H]1O[C@@H](n2cnc3c(N)ncnc32)[C@H](O)[C@@H]1O
Right side:
- 5-methyl-phenazine-1-carboxylate [5-methylphenazine-1-carboxylate]: CHEBI:62221; formula C14H10N2O2, charge 0; SMILES C[n+]1c2ccccc2nc2c(C(=O)[O-])cccc21
- S-adenosyl-L-homocysteine [S-adenosyl-L-homocysteine zwitterion]: CHEBI:57856; formula C14H20N6O5S, charge 0; SMILES Nc1ncnc2c1ncn2[C@@H]1O[C@H](CSCC[C@H]([NH3+])C(=O)[O-])[C@@H](O)[C@H]1O
Reaction SMILES (left to right): O=C([O-])C1=CC=C/C2=N/C3=C(C=CC=C3)/N=C\12.C[S+](CC[C@H]([NH3+])C(=O)[O-])C[C@H]1O[C@@H](N2C=NC3=C2N=CN=C3N)[C@H](O)[C@@H]1O>>C[N+]1=C2C=CC=CC2=NC2=C1/C=C\C=C/2C(=O)[O-].NC1=NC=NC2=C1N=CN2[C@@H]1O[C@H](CSCC[C@H]([NH3+])C(=O)[O-])[C@@H](O)[C@H]1O
Status: approved, chemically balanced.
Gene Ontology function: GO:0102168 5-methyl-phenazine-1-carboxylate N-methyltransferase activity
Cross-references: MetaCyc RXN-11897; KEGG R11533

Enzymes curated in Swiss-Prot (1 proteins, 1 organisms):
- Pseudomonas aeruginosa (strain ATCC 15692 / DSM 22644 / CIP 104116 / JCM 14847 / LMG 12228 / 1C / PRS 101 / PAO1): phzM, Phenazine-1-carboxylate N-methyltransferase (Q9HWH2; experimental; PMID:17253782)

Literature: PMID:17253782
